Ortholog: ferrous iron transport protein B
KEGG ortholog K04759
Symbol: feoB

Functional classification:
KEGG Orthology (KO) > Brite Hierarchies > Protein families: signaling and cellular processes > Transporters
Transporters > Other transporters > Others

Genes in model organisms:
Escherichia coli K-12 MG1655: feoB
Pseudomonas aeruginosa PAO1: PA4358
Synechocystis sp. PCC 6803: feoB

Cross-references:
COG: COG0370
TC: 9.A.8.1

References:
Wyckoff EE et al. Characterization of ferric and ferrous iron transport systems in Vibrio cholerae. J Bacteriol 188:6515-23 (2006) PMID:16952942 [V.cholerae]
Kammler M et al. Characterization of the ferrous iron uptake system of Escherichia coli. J Bacteriol 175:6212-9 (1993) PMID:8407793
Cartron ML et al. Feo--transport of ferrous iron into bacteria. Biometals 19:143-57 (2006) doi:10.1007/s10534-006-0003-2
